# ubiquitin-fold modifier 1
KEGG ortholog K12162
Symbol: UFM1

[Diseases]
Hypomyelinating leukodystrophy (H00679)

[Functional classification]
KEGG Orthology (KO) > Brite Hierarchies > Protein families: genetic information processing > Ubiquitin system
Ubiquitin system > Ubiquitins and ubiquitin-like proteins > Ubiquitin-like proteins (UBLs)

[Genes in model organisms]
Homo sapiens (human): UFM1
Mus musculus (house mouse): Ufm1
Drosophila melanogaster (fruit fly): Ufm1
Caenorhabditis elegans (nematode): ufm-1
Arabidopsis thaliana (thale cress): CCP2
Rattus norvegicus (rat): Ufm1
Danio rerio (zebrafish): ufm1
Oryza sativa japonica (Japanese rice): 4324551

[References]
Tatsumi K et al. A novel type of E3 ligase for the Ufm1 conjugation system. J Biol Chem 285:5417-27 (2010) PMID:20018847
